Pathway figure: Cyclin D1–CDK4/6–Rb pathway in breast cancer
Paper: Updates on the CDK4/6 Inhibitory Strategy and Combinations in Breast Cancer. Navid Sobhani, et al. Cells. 2019 Apr;8(4):321. PMC6523967, Figure 1
Text mining of the figure suggests these Homo sapiens genes: CTNNB1, CDK4, AR, TSC2, MTOR, CCND1, CDK6, CDK2

Caption: Cyclin D1–CDK4/6–Rb pathway in breast cancer. The molecular pathway and the major interconnected molecules are indicated. The inhibitory strategies that are most feasible in combination with CDK4/6 inhibition are indicated.
